Reaction: NADH (MNXM10) + L-xylono-1,5-lactone (MNXM1560078) + H(+) (MNXM1) = L-xylopyranose (MNXM59593) + NAD(+) (MNXM8)
Mass and charge balanced.
Compounds:
- NADH (MNXM10; chebi:57945), C21H27N7O14P2, charge -2, SMILES NC(=O)C1=CN([C@@H]2O[C@H](COP(=O)([O-])OP(=O)([O-])OC[C@H]3O[C@@H](N4C=NC5=C4N=CN=C5N)[C@H](O)[C@@H]3O)[C@@H](O)[C@H]2O)C=CC1
- L-xylono-1,5-lactone (MNXM1560078; metacycM:CPD-26487), C5H8O5, charge 0, SMILES O=C1OC[C@H](O)[C@@H](O)[C@@H]1O
- H(+) (MNXM1; mnx:PROTON), H, charge 1, SMILES [H+]
- L-xylopyranose (MNXM59593; chebi:59275), C5H10O5, charge 0, SMILES OC1OC[C@H](O)[C@@H](O)[C@@H]1O
- NAD(+) (MNXM8; chebi:57540), C21H26N7O14P2, charge -1, SMILES NC(=O)C1=CC=C[N+]([C@@H]2O[C@H](COP(=O)([O-])OP(=O)([O-])OC[C@H]3O[C@@H](N4C=NC5=C4N=CN=C5N)[C@H](O)[C@@H]3O)[C@@H](O)[C@H]2O)=C1

The same reaction in each source database:
- MetaCyc: L-xylopyranose + NAD+ => L-xylono-1,5-lactone + NADH + H+

Names: D-threo-aldose 1-dehydrogenase
EC numbers: 1.1.1.122 (D-threo-aldose 1-dehydrogenase)
Source identifiers: MetaCyc RXN-23964
MetaNetX MNXR200430
